A Differentiation-Based Phylogeny of Cancer Subtypes
A Differentiation-Based Phylogeny of Cancer Subtypes. Markus Riester, et al. PLoS Comput Biol. 2010 May;6(5):e1000777. PMC2865519, F2

According to the French-American-British (FAB) classification, AML samples are classified into seven different types according to their level of differentiation (see ). Expression data from 362 AML patients and 7 Myelodysplastic Syndrome (MDS-AML) patients is used to construct a phylogeny of these leukemias. We include expression data of human embryonic stem cells (hESCs), CD34+ cells from bone marrow (CD34 BM) and peripheral blood (CD34 PB), and mononuclear cells from bone marrow (BM) and peripheral blood (PB). The differentiation pathway from hESCs to mononuclear cells from peripheral blood is represented in purple, and the common ancestors of subtypes are shown as pink dots. The bootstrap values of branches are indicated by boxed numbers, representing the percentage of bootstrapping trees containing this branch. The ranking of AML subtypes identified by the phylogenetic algorithm corresponds with the differentiation status indicated by the FAB classification. The M6 subtype, represented by only 10 samples in our dataset, has the least stable branch, leading to lower bootstrap values for those branches where it can alternatively be located.

Automatic matches of the figure's words to Homo sapiens gene names (unchecked): SMR3B, PAFAH1B1, CD34
